C6a-C6a:C1b+*-*+O6a:O6a+O6a-O6a+O6a
KEGG reaction class RC00367 (atom-type changes at the reaction centre, the different atoms and the matched atoms)

Substrate-product pairs
  HCO3- / 3-Methylglutaconyl-CoA
  Acetoacetate / HCO3-
  Malonyl-CoA / HCO3-
  Oxaloacetate / HCO3-
  HCO3- / 3-(4-Methylpent-3-en-1-yl)pent-2-enedioyl-CoA

Reactions
  ATP + 3-Methylcrotonyl-CoA + HCO3- <=> ADP + Orthophosphate + 3-Methylglutaconyl-CoA (R04138)
  Acetone + HCO3- + 2 ATP + 3 H2O <=> Acetoacetate + 2 AMP + 4 Orthophosphate (R05735)
  ATP + Acetyl-CoA + HCO3- <=> ADP + Orthophosphate + Malonyl-CoA (R00742)
  ATP + Pyruvate + HCO3- <=> ADP + Orthophosphate + Oxaloacetate (R00344)
  ATP + Geranoyl-CoA + HCO3- <=> ADP + Orthophosphate + 3-(4-Methylpent-3-en-1-yl)pent-2-enedioyl-CoA (R03494)

Pathways
  Other carbon fixation pathways (rn00720)

Orthologs
  acetyl-CoA carboxylase / biotin carboxylase 2 [EC:6.4.1.2 6.3.4.14 2.1.3.15] (K01946)
  pyruvate carboxylase [EC:6.4.1.1] (K01958)
  pyruvate carboxylase subunit A [EC:6.4.1.1] (K01959)
  pyruvate carboxylase subunit B [EC:6.4.1.1] (K01960)
  acetyl-CoA carboxylase, biotin carboxylase subunit [EC:6.4.1.2 6.3.4.14] (K01961)
  acetyl-CoA carboxylase carboxyl transferase subunit alpha [EC:6.4.1.2 2.1.3.15] (K01962)
  acetyl-CoA carboxylase carboxyl transferase subunit beta [EC:6.4.1.2 2.1.3.15] (K01963)
  acetyl-CoA/propionyl-CoA carboxylase [EC:6.4.1.2 6.4.1.3] (K01964)
  3-methylcrotonyl-CoA carboxylase alpha subunit [EC:6.4.1.4] (K01968)
  3-methylcrotonyl-CoA carboxylase beta subunit [EC:6.4.1.4] (K01969)
  acetyl-CoA carboxylase biotin carboxyl carrier protein (K02160)
  acetone carboxylase, alpha subunit [EC:6.4.1.6] (K10854)
  acetone carboxylase, beta subunit [EC:6.4.1.6] (K10855)
  acetone carboxylase, gamma subunit [EC:6.4.1.6] (K10856)
  acetyl-CoA carboxylase / biotin carboxylase 1 [EC:6.4.1.2 6.3.4.14 2.1.3.15] (K11262)
  acetyl-CoA/propionyl-CoA/long-chain acyl-CoA carboxylase, biotin carboxylase, biotin carboxyl carrier protein [EC:6.4.1.2 6.4.1.3 6.4.1.- 6.3.4.14] (K11263)
  geranyl-CoA carboxylase alpha subunit [EC:6.4.1.5] (K13777)
  geranyl-CoA carboxylase beta subunit [EC:6.4.1.5] (K13778)
  acetyl-CoA/propionyl-CoA carboxylase [EC:6.4.1.2 6.4.1.3 2.1.3.15] (K15036)
  biotin carboxyl carrier protein (K15037)
  acetyl-CoA/propionyl-CoA carboxylase carboxyl transferase subunit [EC:6.4.1.2 6.4.1.3 2.1.3.15] (K18472)
  acetyl-CoA/propionyl-CoA carboxylase [EC:6.4.1.2 6.4.1.3] (K18603)
  acetyl-CoA/propionyl-CoA carboxylase [EC:6.4.1.2 6.4.1.3 2.1.3.15] (K18604)
  biotin carboxyl carrier protein (K18605)
  acetyl-CoA/propionyl-CoA carboxylase carboxyl transferase subunit [EC:6.4.1.2 6.4.1.3 2.1.3.15] (K19312)
  acetyl-CoA/propionyl-CoA carboxylase, PccX subunit [EC:6.4.1.2 6.4.1.3] (K22568)
